MNXR135546: flavan-3-ol:NAD+ oxidoreductase

Reaction: 2 NADH (MNXM10) + 3 H(+) (MNXM1) + an anthocyanidin (MNXM733640) = Favan-3-ol (MNXM1371177) + 2 NAD(+) (MNXM8)
Mass and charge balanced.
Compounds:
- NADH (MNXM10; chebi:57945), C21H27N7O14P2, charge -2, SMILES NC(=O)C1=CN([C@@H]2O[C@H](COP(=O)([O-])OP(=O)([O-])OC[C@H]3O[C@@H](N4C=NC5=C4N=CN=C5N)[C@H](O)[C@@H]3O)[C@@H](O)[C@H]2O)C=CC1
- H(+) (MNXM1; mnx:PROTON), H, charge 1, SMILES [H+]
- an anthocyanidin (MNXM733640; chebi:143576), C15H7O5*2, charge -1, SMILES [*]C1=CC(C2=[O+]C3=C(C=C2[O-])C([O-])=CC(O)=C3)=CC([*])=C1O
- Favan-3-ol (MNXM1371177; seedM:cpd11250), C15H12O5*2, charge 0, SMILES [*]C1=CC([C@H]2OC3=CC(O)=CC(O)=C3C[C@H]2O)=CC([*])=C1O
- NAD(+) (MNXM8; chebi:57540), C21H26N7O14P2, charge -1, SMILES NC(=O)C1=CC=C[N+]([C@@H]2O[C@H](COP(=O)([O-])OP(=O)([O-])OC[C@H]3O[C@@H](N4C=NC5=C4N=CN=C5N)[C@H](O)[C@@H]3O)[C@@H](O)[C@H]2O)=C1
EC numbers: 1.3.1.77 (anthocyanidin reductase [(2R,3R)-flavan-3-ol-forming])

The same reaction in each source database:
- ModelSEED rxn07248 (flavan-3-ol:NAD+ oxidoreductase; R07351): 2 NAD + Favan-3-ol = 2 NADH + 2 H+ + Anthocyanidin
